Regulon: PhnF regulon
Species: Chromobacterium violaceum ATCC 12472
Database: RegPrecise 3
Biological process: Phosphonate utilization
Regulator family: GntR/Others
Regulator locus tag: CV1847
Regulog: PhnF - Various betaproteobacteria
Regulator type: Transcription factor
Regulation mode: repressor
Size: 10 genes in 2 operons
Method: comparative genomics reconstruction; positions are relative to the first gene's start codon

Regulated operons:
Operon phnG-phnH-phnI-phnJ-phnK-phnL-phnM
  Site: TGGATACGTCTATACGTTTATA at -51 (score 6.2)
  phnG (CV1846): Methylphosphonate degradation complex, carbon-phosphorus lyase subunit PhnG
  phnH (CV1845): Methylphosphonate degradation complex, carbon-phosphorus lyase subunit PhnH
  phnI (CV1844): Methylphosphonate degradation complex, carbon-phosphorus lyase subunit PhnI
  phnJ (CV1843): Methylphosphonate degradation complex, carbon-phosphorus lyase subunit PhnJ
  phnK (CV1842): Methylphosphonate degradation complex, carbon-phosphorus lyase subunit PhnK
  phnL (CV1841): Methylphosphonate degradation complex, carbon-phosphorus lyase subunit PhnL
  phnM (CV1840): Alpha-D-ribose-1-methylphosphonate-5-triphosphate hydrolase
Operon phnF-rcsF-phnN
  Site: TATAAACGTATAGACGTATCCA at -121 (score 6.2)
  phnF (CV1847): Transcriptional regulator for phosphonate utilization, GntR family
  rcsF (CV1848): Protein RcsF involved in phosphonates utilization
  phnN (CV1849): Ribose 1,5-bisphosphokinase activity (phosphoribosyl diphosphate forming)
